N-hydroxy-L-valine (cpd24543) in ModelSEED biochemistry

formula C5H10NO3, charge -1, mass 133.0; SMILES CC(C)[C@H](NO)C(=O)[O-]; InChIKey PXEKBQAJOBYINU-BYPYZUCNSA-M

Synonyms: (2S)-2-(hydroxyamino)-3-methylbutanoate; N-hydroxy-L-valinate; N-hydroxy-L-valine anion; N-hydroxy-L-valine(1-)

KEGG C20313; MetaCyc CPD-4862; ChEBI 61140

Formed in:
- NADPH + O2 + L-Valine => H2O + NADP + N-hydroxy-L-valine (rxn24036)
- O2 + L-Valine + Reduced flavin <=> H2O + 2 H+ + Flavin + N-hydroxy-L-valine (rxn45689)
- O2 + L-Valine + reduced [NADPH--hemoprotein reductase] <=> H2O + 2 H+ + N-hydroxy-L-valine + oxidized [NADPH--hemoprotein reductase] (rxn49960)
Consumed in:
- NADPH + O2 + H+ + N-hydroxy-L-valine => H2O + NADP + N,N-dihydroxy-L-valine (rxn24038)
- O2 + Reduced flavin + N-hydroxy-L-valine <=> H2O + H+ + Flavin + N,N-dihydroxy-L-valine (rxn45599)
- O2 + N-hydroxy-L-valine + reduced [NADPH--hemoprotein reductase] <=> H2O + H+ + N,N-dihydroxy-L-valine + oxidized [NADPH--hemoprotein reductase] (rxn49961)